Curated chemical-gene interactions, Comparative Toxicogenomics Database
Organism: Felis catus

The compound results in decreased activity of protein:
- PTGFR (PMID 1219628)

Interactions in context:
- Propranolol inhibits the reaction [the compound results in decreased activity of PTGFR protein] (PMID 1219628)

Compound: Isoproterenol (MeSH D007545)
